Lipid Metabolism:Fatty acid biosynthesis (Formation of saturated cytosolic fatty acids (Even numbers) in an organism that the file does not name
Subsystem of OptFlux repository model iCY1106, a genome-scale metabolic model of an organism that the file does not name. It holds 9 reactions and 2 genes.

reaction | equation | compartment | EC | gene rule | PMID
beta-ketoacyl-ACP synthase I | H+ + malonyl-[acp] + Acetyl-[acyl-carrier protein] => CO2 + acyl-carrier protein + acetoacetyl [acyl-carrier protein] | cytoplasm | 2.3.1.41 | MA-139-12 | -
beta-ketoacyl-ACP synthase I | H+ + malonyl-[acp] + butanoyl-[acyl-carrier protein] => CO2 + acyl-carrier protein + 3-oxohexanoyl-[acp] | cytoplasm | 2.3.1.41 | MA-139-12 | -
beta-ketoacyl-ACP synthase I | H+ + malonyl-[acp] + hexanoyl-[acp] => CO2 + acyl-carrier protein + 3-oxooctanoyl-[acp] | cytoplasm | 2.3.1.41 | MA-139-12 | -
beta-ketoacyl-ACP synthase I | H+ + octanoyl-[acp] + malonyl-[acp] => CO2 + acyl-carrier protein + 3-oxodecanoyl-[acp] | cytoplasm | 2.3.1.41 | MA-139-12 | -
beta-ketoacyl-ACP synthase I | H+ + malonyl-[acp] + decanoyl-[acp] => CO2 + acyl-carrier protein + 3-oxododecanoyl-[acyl-carrier protein] | cytoplasm | 2.3.1.41 | MA-139-12 | -
beta-ketoacyl-ACP synthase I | H+ + malonyl-[acp] + dodecanoyl-[acyl-carrier protein] => CO2 + acyl-carrier protein + 3-oxomyristoyl-[acp] | cytoplasm | 2.3.1.41 | MA-139-12 | -
beta-ketoacyl-ACP synthase I | H+ + malonyl-[acp] + myristoyl-[acp] => CO2 + acyl-carrier protein + 3-oxohexadecanoyl-[acp] | cytoplasm | 2.3.1.41 | MA-139-12 | -
Biotin carboxylase | adenosine 5'-triphosphate + H2O + CO2 + biotin-carboxyl-carrier protein + mg icon => H+ + adenosine 5'-diphosphate + orthophosphate + carboxybiotin-carboxyl-carrier protein | cytoplasm | 6.3.4.14 | MA-184-380 | -
beta-ketoacyl-ACP synthase I | H+ + malonyl-[acp] + hexadecanoyl-[acp] => CO2 + acyl-carrier protein + 3-oxooctadecanoyl-[acyl-carrier protein] | cytoplasm | 2.3.1.41 | MA-139-12 | -